A mathematical model (Rattus norvegicus; Mus musculus)

Compartments: Body (size 1) 

Species
- Active TGF-beta: symbol Active_TGF_beta; initial 30; PR:000000182
- Macrophages: initial 1875; CL:0000863
- VEGF: initial 0.5; UniProt P49767 VEGFC
- LECs: initial 0; BTO:0004167
- Capillaries: initial 0

Reactions
1. Activation of TGF-beta by enzymes and Macrophages: (nothing) => Active TGF-beta
   modifier: Macrophages (raises the rate)
   rate = Body * Function_for_reaction_1(a_p, p_0, T_L, time, a_M, Macrophages, r1)
2. Decay of TGF-beta: Active TGF-beta => (nothing)
   rate = Body * d1 * Active_TGF_beta
3. Flux of macrophages from source: (nothing) => Macrophages
   rate = Body * Constant_flux__irreversible(s_M)
4. Chemotaxis by TGF-beta: (nothing) => Macrophages
   modifier: Active TGF-beta (raises the rate)
   rate = Body * Function_for_reaction_4(alpha, b1, Active_TGF_beta, b2)
5. Logistic growth of Macrophages: (nothing) => Macrophages
   rate = Body * Function_for_reaction_5(beta, r2, Macrophages, k1)
6. Removal of Macrophages: Macrophages => (nothing)
   rate = Body * d2 * Macrophages
7. Differentiation of Macrophages: Macrophages => (nothing)
   modifier: Capillaries (raises the rate)
   rate = Body * Function_for_reaction_7(rho, Capillaries, Macrophages)
8. Flux of VEGF from source: (nothing) => VEGF
   rate = Body * Constant_flux__irreversible(S_V)
9. Production of VEGF by macrophages: (nothing) => VEGF
   modifier: Macrophages (raises the rate)
   rate = Body * Function_for_reaction_9(r3, Macrophages)
10. Decay of VEGF: VEGF => (nothing)
   rate = Body * d3 * VEGF
11. VEGF used by LECs: VEGF => (nothing)
   modifier: LECs (raises the rate)
   rate = Body * Function_for_reaction_11(gamma, VEGF, LECs)
12. Growth of LECs upregulated by VEGF and downregulated by TGF-beta: (nothing) => LECs
   modifiers: VEGF (raises the rate), Active TGF-beta (lowers the rate)
   rate = Body * Function_for_reaction_12(c1, VEGF, c2, c3, c4, Active_TGF_beta, LECs)
13. Inflow and chemotaxis of LECs by VEGF: (nothing) => LECs
   modifier: VEGF
   rate = Body * Function_for_reaction_13(S_L, b3, VEGF, b4, f)
14. Crowding effect and apoptosis of LECs: LECs => (nothing)
   modifiers: Macrophages (raises the rate), Capillaries (raises the rate)
   rate = Body * Function_for_reaction_14(Macrophages, LECs, Capillaries, k2)
15. Transdifferentiation of LECs into the capillaries: LECs => Capillaries
   modifier: VEGF
   rate = Body * Function_for_reaction_15(sigma, delta1, delta2, VEGF, LECs)

Rules and equations
- f = {1 - Capillaries / C if Capillaries < C; otherwise 0}
- sigma = {0 if LECs + Capillaries < L; otherwise 1}

Functions
- Constant_flux__irreversible(v) = v
- Function_for_reaction_1(a_p, p_0, T_L, t, a_M, M, r1) = (a_p * p_0 * exp((-a_p) * T_L * t) + a_M * M) * (T_L + r1 * M)
- Function_for_reaction_4(alpha, b1, T, b2) = alpha * b1 * T^2 / (b2 + T^4)
- Function_for_reaction_5(beta, r2, M, k1) = beta * r2 * M * (1 - M / k1)
- Function_for_reaction_7(rho, C, M) = rho * C * M
- Function_for_reaction_9(r3, M) = r3 * M
- Function_for_reaction_11(gamma, V, L) = gamma * V * L
- Function_for_reaction_12(c1, V, c2, c3, c4, T, L) = (c1 + V / (c2 + c3 * V)) * 1 / (1 + c4 * T) * L
- Function_for_reaction_13(s_L, b3, V, b4, f) = (s_L + b3 * V^2 / (b4 + V^4)) * f
- Function_for_reaction_14(M, L, C, k2) = (M + L + C) / k2 * L
- Function_for_reaction_15(sigma, delta1, delta2, V, L) = sigma * (delta1 + delta2 * V) * L

Parameters
a_p = 0.029; p_0 = 250000; a_M = 0.45; T_L = 18; r1 = 3e-05; d1 = 500; s_M = 542; alpha = 0.5; b1 = 8e+08; b2 = 8.1e+09; beta = 0.005; r2 = 1.22
k1 = 600000; d2 = 0.2; rho = 1e-05; S_V = 1.9; r3 = 0.0019; d3 = 11; gamma = 0.0014; c1 = 0.42; c2 = 42; c3 = 4.1; c4 = 0.24; S_L = 500
b3 = 1e+07; b4 = 8.1e+09; C (C*) = 10000; k2 = 471000; L (L*) = 10000; delta1 = 0.05; delta2 = 0.001

This is Bianchi2015 -Model for lymphangiogenesis in normal and diabetic wounds (BioModels BIOMD0000000722).

Organism: Rattus norvegicus; Mus musculus
Publication: PMID 26254217
Annotated as: GO:0001946, GO:0042060